mmu-miR-1969
Mus musculus, miRTarBase

Content: experimentally tested microRNA to target interactions; genes are those of the organism named

Weak evidence from HITS-CLIP, PMID 21258322 (3):
- Glt8d1 (glycosyltransferase 8 domain containing 1)
- Hk2 (hexokinase 2)
- Il17rd (interleukin 17 receptor D)

Weak evidence from HITS-CLIP, PMID 23142080 (3):
Zyg11b, Neo1, Plxna4

Weak evidence from HITS-CLIP, PMID 23597149 (2):
- Atl2 (atlastin GTPase 2)
- Msl1 (male specific lethal 1)

Weak evidence from HITS-CLIP, PMID 25083871 (4):
Tradd, Tcf4, Gpatch11, Sh3gl2
